DAZAP1 (Homo sapiens): relations recorded in Comparative Toxicogenomics Database
This database curates links between chemicals and genes. Its gene-to-gene pairs are inferred by rule, often only because both genes are linked to the same chemical, so the cited papers may not show a direct effect.

DAZAP1 has its expression controlled by FGF2 [PMID 37664457]; NOG [PMID 27188386].
DAZAP1 has its state changed by OGA.
DAZAP1 is affected by 1-Hydroxypyrene [PMID 21854004]; 4,4'-sulfonyldiphenol [PMID 31601247]; Arsenic [PMID 25304211]; Arsenic Trioxide [PMID 20458559]; Bisphenol B [PMID 34186270]; Cuprizon [PMID 34122009]; antimony(0) [PMID 17547211]; benzatropine [PMID 34122009]; benzo[a]pyrene [PMID 27901495]; bisphenol A [PMID 29275510, 31601247, 33221593]; caffeine [PMID 35688186]; dipotassium bis[mu-tartrato(4-)]diantimonate(2-) trihydrate [PMID 17547211]; dorsomorphin [PMID 27188386]; doxorubicin [PMID 29803840]; enzyme inhibitor [PMID 23301498]; formaldehyde [PMID 23649840]; fulvestrant [PMID 31601247]; ivermectin [PMID 32959892]; lead(0) [PMID 28903495]; methyl methanesulfonate [PMID 23649840]; methylmercury chloride [PMID 23179753, 26272509, 27188386]; pentanal [PMID 26079696]; phenol [PMID 17547211]; ribonucleotide; valproic acid [PMID 29154799].